Reaction class: C1z-C5a:O2x-*:C1b+C1y+O1a-C1b+C1c+O5a; O2x-O2b:C1z+*-*+P1b:C1x-C1b
KEGG reaction class RC00538 (atom-type changes at the reaction centre, the different atoms and the matched atoms)

Substrate-product pairs
D-Ribulose 5-phosphate / D-Ribulose
D-Xylulose 5-phosphate / D-Xylulose
L-Xylulose / L-Xylulose 5-phosphate
L-Ribulose / L-Ribulose 5-phosphate

Reactions
ATP + D-Ribulose <=> ADP + D-Ribulose 5-phosphate (R01526)
ATP + D-Xylulose <=> ADP + D-Xylulose 5-phosphate (R01639)
ATP + L-Xylulose <=> ADP + L-Xylulose 5-phosphate (R01901)
ATP + L-Ribulose <=> ADP + L-Ribulose 5-phosphate (R02439)

Pathways
Pentose and glucuronate interconversions (rn00040)
Metabolic pathways (rn01100)

Orthologs
L-ribulokinase [EC:2.7.1.16] (K00853)
xylulokinase [EC:2.7.1.17] (K00854)
D-ribulokinase [EC:2.7.1.47] (K00875)
L-xylulokinase [EC:2.7.1.53] (K00880)
D-ribulokinase [EC:2.7.1.47] (K22935)
ribulokinase [EC:2.7.1.16] (K24707)
